6,8a-Seco-6,8a-deoxy-5-oxoavermectin ''1b'' aglycone (cpd08758) in ModelSEED biochemistry

formula C33H46O7, charge 0, mass 554.0; SMILES CC1=C[C@H]2C(=O)O[C@H]3C[C@@H](C/C=C(\C)[C@@H](O)[C@@H](C)/C=C/C=C(\C)[C@]2(O)CC1=O)O[C@@]1(C=C[C@H](C)[C@@H](C(C)C)O1)C3; InChIKey LJZCBZHTBRRKCW-HJKYXOAMSA-N

KEGG C11961

Formed in:
- 7 Malonyl-CoA + Isobutyryl-CoA + 5 Methylmalonyl-CoA <=> 13 CoA + 12 CO2 + 6,8a-Seco-6,8a-deoxy-5-oxoavermectin ''1b'' aglycone (rxn04344)
- 9 NADPH + 21 H+ + 7 Malonyl-CoA + Isobutyryl-CoA + 5 Methylmalonyl-CoA => 6 H2O + 9 NADP + 13 CoA + 12 CO2 + 6,8a-Seco-6,8a-deoxy-5-oxoavermectin ''1b'' aglycone (rxn15628)
- 9 NADPH + 21 H+ + 7 Malonyl-CoA + Isobutyryl-CoA + 5 L-methylmalonyl-CoA => 6 H2O + 9 NADP + 13 CoA + 12 CO2 + 6,8a-Seco-6,8a-deoxy-5-oxoavermectin ''1b'' aglycone (rxn15629)
Consumed in:
- NADPH + O2 + 6,8a-Seco-6,8a-deoxy-5-oxoavermectin ''1b'' aglycone => H2O + NADP + H+ + 5-Oxoavermectin ''1b'' aglycone (rxn04331, EC 1.14.-.-)